Organism: Homo sapiens

Complexes listed under this subunit:
- [this subunit] x2 [PDB; PDB:3agx]
- [this subunit], NUDC [PDB; PDB:7ndx]
- HT_SC_Cluster198: DNAJB5, GLUL, [this subunit], DNAJB13, DNAJC5G, DNAJC5, DNAJB4, DNAJC5B [Compleat]
- HT_DM_Cluster190: DNAJB6, DNAJB5, [this subunit], DNAJB2, DNAJB7, DNAJB8, DNAJB4 [Compleat; PMID 22036573]

Subunit: DNAJB1